Reaction: O2 + Mordant Black 9 <-> 2 H2O + Oxidized donor (SABIO-RK)

Aquifex aeolicus: laccase (EC 1.10.3.2).
  O2 + Mordant Black 9 => Oxidized donor + H2O
  O2 + Mordant Black 9 => H2O + Oxidized donor